MNXR202381: reaction in the MetaNetX namespace

Reaction: 3-carboxy-4-methyl-5-propyl-2-furanpropanoate [side 1] + a dicarboxylate [side 2] = 3-carboxy-4-methyl-5-propyl-2-furanpropanoate [side 2] + a dicarboxylate [side 1]
Mass and charge balanced. Transport between compartments.
Compounds:
- 3-carboxy-4-methyl-5-propyl-2-furanpropanoate (MNXM22999; chebi:194524), C12H14O5, charge -2, SMILES CCCC1=C(C)C(C(=O)[O-])=C(CCC(=O)[O-])O1
- a dicarboxylate (MNXM735802; chebi:28965), C2O4*, charge -2, SMILES O=C([O-])[*]C(=O)[O-]

The same reaction in each source database:
- Rhea 75995: 3-carboxy-4-methyl-5-propyl-2-furanpropanoate(out) + a dicarboxylate(in) = 3-carboxy-4-methyl-5-propyl-2-furanpropanoate(in) + a dicarboxylate(out)
